MNXR166023: imidazoleacetate 4-monooxygenase

Reaction: NADH + H(+) + imidazole-4-acetate + O2 = 5-hydroxyimidazole-4-acetate + NAD(+) + H2O
Mass and charge balanced.
Compounds:
- NADH (MNXM10; chebi:57945), C21H27N7O14P2, charge -2, SMILES NC(=O)C1=CN([C@@H]2O[C@H](COP(=O)([O-])OP(=O)([O-])OC[C@H]3O[C@@H](N4C=NC5=C4N=CN=C5N)[C@H](O)[C@@H]3O)[C@@H](O)[C@H]2O)C=CC1
- H(+) (MNXM1; mnx:PROTON), H, charge 1, SMILES [H+]
- imidazole-4-acetate (MNXM728089; chebi:57969), C5H5N2O2, charge -1, SMILES O=C([O-])CC1=CNC=N1
- O2 (MNXM735438; chebi:15379), O2, charge 0, SMILES O=O
- 5-hydroxyimidazole-4-acetate (MNXM3189; chebi:58565), C5H5N2O3, charge -1, SMILES O=C([O-])CC1=C(O)NC=N1
- NAD(+) (MNXM8; chebi:57540), C21H26N7O14P2, charge -1, SMILES NC(=O)C1=CC=C[N+]([C@@H]2O[C@H](COP(=O)([O-])OP(=O)([O-])OC[C@H]3O[C@@H](N4C=NC5=C4N=CN=C5N)[C@H](O)[C@@H]3O)[C@@H](O)[C@H]2O)=C1
- H2O (WATER; mnx:WATER), H2O, charge 0, SMILES [H]O[H]
EC numbers: 1.14.13.5 (imidazoleacetate 4-monooxygenase)

The same reaction in each source database:
- Rhea 19425: imidazole-4-acetate + NADH + O2 + H(+) = 5-hydroxyimidazole-4-acetate + NAD(+) + H2O
